MNXR166336: 2-hydroxy-6-oxo-6-phenylhexa-2,4-dienoate reductase

Reaction: H(+) (MNXM1) + 2-hydroxy-6-oxo-6-phenylhexa-2,4-dienoate (MNXM727620) + NADPH (MNXM738702) = 2,6-dioxo-6-phenylhexanoate (MNXM4272) + NADP(+) (MNXM5)
Mass and charge balanced.
Compounds:
- H(+) (MNXM1; mnx:PROTON), H, charge 1, SMILES [H+]
- 2-hydroxy-6-oxo-6-phenylhexa-2,4-dienoate (MNXM727620; chebi:58284), C12H9O4, charge -1, SMILES O=C([O-])C(O)=CC=CC(=O)C1=CC=CC=C1
- NADPH (MNXM738702; chebi:57783), C21H26N7O17P3, charge -4, SMILES NC(=O)C1=CN([C@@H]2O[C@H](COP(=O)([O-])OP(=O)([O-])OC[C@H]3O[C@@H](N4C=NC5=C4N=CN=C5N)[C@H](OP(=O)([O-])[O-])[C@@H]3O)[C@@H](O)[C@H]2O)C=CC1
- 2,6-dioxo-6-phenylhexanoate (MNXM4272; chebi:57479), C12H11O4, charge -1, SMILES O=C([O-])C(=O)CCCC(=O)C1=CC=CC=C1
- NADP(+) (MNXM5; chebi:58349), C21H25N7O17P3, charge -3, SMILES NC(=O)C1=CC=C[N+]([C@@H]2O[C@H](COP(=O)([O-])OP(=O)([O-])OC[C@H]3O[C@@H](N4C=NC5=C4N=CN=C5N)[C@H](OP(=O)([O-])[O-])[C@@H]3O)[C@@H](O)[C@H]2O)=C1
EC numbers: 1.3.1.40 (2-hydroxy-6-oxo-6-phenylhexa-2,4-dienoate reductase)

The same reaction in each source database:
- Rhea 24268: 2,6-dioxo-6-phenylhexanoate + NADP(+) = 2-hydroxy-6-oxo-6-phenylhexa-2,4-dienoate + NADPH + H(+)
